Text mining of the figure suggests these Homo sapiens genes: BRD2, CGA, FSHB, AOC1, SHBG, GNRH1, GNRH2, LHB, HPSE, CRH, POMC, INHA, INHBA, INHBB

Caption: Endocrine regulation of testosterone metabolism and spermatogenesis, and the possible attack points of ROS-induced pathologies. Normal physiology of testosterone metabolism and spermatogenesis is regulated by the hormones secreted by the hypothalamus, pituitary gland and Leydig cells. The pituitary gland produces LH and FSH in response to GnRH secreted by the hypothalamus. LH stimulates the Leydig cells to produce testosterone, and FSH upregulates the production of ABP in the Sertoli cells. Testosterone binds to ABP and brings about the functional response required for spermatogenesis. ROS stimulates the HPA axis, thereby mediating the adrenal cortex to synthesize cortisol, which inhibits the action of LH. ROS also upregulate the production of inhibin and estradiol and downregulates the concentration of testicular sialic acid—all these negatively affect the action of testosterone. Increased production of LTH resulting from excessive ROS generation may also create hindrance in the HPG axis. ROS may directly affect the HPG axis by inhibiting the production of FSH or stimulate the generation of cytokines, such as TNF-α, IL-1β and IL-6, which in turn block the HPG axis. Red arrows represent the increase and decrease of respective substances, which negatively affects the HPG axis. (GnRH: gonadotropin-releasing hormone; LH: luteinizing hormone; FSH: follicle-stimulating hormone; ABP: androgen-binding protein; CRH: corticotropin-releasing hormone; ACTH: adrenocorticotropic hormone; LTH: luteotropic hormone; TNF-α: tumor necrosis factor-alpha; IL-1β: interleukin- 1 beta; IL-6: interleukin 6; HPG: hypothalamic–pituitary–gonadal; HPA: hypothalamic–pituitary–adrenal; ROS: reactive oxygen species).
Paper: Environmental Factors-Induced Oxidative Stress: Hormonal and Molecular Pathway Disruptions in Hypogonadism and Erectile Dysfunction. Shubhadeep Roychoudhury, et al. Antioxidants (Basel). 2021 Jun;10(6):837. PMC8225220, F1
Pathway figure: Environmental Factors-Induced Oxidative Stress: Hormonal and Molecular Pathway Disruptions in Hypogonadism and Erectile Dysfunction
